# RAD17-RFC-9-1-1 checkpoint supercomplex

Organism: Homo sapiens

## Subunits
Checkpoint protein HUS1 (HUS1, UniProt O60921). Component of the 9-1-1 cell-cycle checkpoint response complex that plays a major role in DNA repair. The 9-1-1 complex is recruited to DNA lesion upon damage by the RAD17-replication factor C (RFC) clamp loader complex. Acts then as a sliding clamp platform on DNA for several proteins involved in long-patch base excision repair (LP-BER). The 9-1-1 complex stimulates DNA polymerase beta (POLB) activity by increasing its affinity for the 3'-OH end of the primer-template and stabilizes POLB to those sites where LP-BER proceeds; endonuclease FEN1 cleavage activity on substrates with double, nick, or gap flaps of distinct sequences and lengths; and DNA ligase I (LIG1) on long-patch base excision repair substrates. The 9-1-1 complex is necessary for the recruitment of RHNO1 to sites of double-stranded breaks (DSB) occurring during the S phase.
Cell cycle checkpoint protein RAD1 (RAD1, UniProt O60671), EC 3.1.11.2. Component of the 9-1-1 cell-cycle checkpoint response complex that plays a major role in DNA repair. The 9-1-1 complex is recruited to DNA lesion upon damage by the RAD17-replication factor C (RFC) clamp loader complex. Acts then as a sliding clamp platform on DNA for several proteins involved in long-patch base excision repair (LP-BER). The 9-1-1 complex stimulates DNA polymerase beta (POLB) activity by increasing its affinity for the 3'-OH end of the primer-template and stabilizes POLB to those sites where LP-BER proceeds; endonuclease FEN1 cleavage activity on substrates with double, nick, or gap flaps of distinct sequences and lengths; and DNA ligase I (LIG1) on long-patch base excision repair substrates. The 9-1-1 complex is necessary for the recruitment of RHNO1 to sites of double-stranded breaks (DSB) occurring during the S phase. Isoform 1 possesses 3'->5' double stranded DNA exonuclease activity.
Cell cycle checkpoint protein RAD17 (RAD17, UniProt O75943). Essential for sustained cell growth, maintenance of chromosomal stability, and ATR-dependent checkpoint activation upon DNA damage. Has a weak ATPase activity required for binding to chromatin. Participates in the recruitment of the RAD1-RAD9-HUS1 complex and RHNO1 onto chromatin, and in CHEK1 activation. May also serve as a sensor of DNA replication progression, and may be involved in homologous recombination.
Cell cycle checkpoint control protein RAD9A (RAD9A, UniProt Q99638), EC 3.1.11.2. Component of the 9-1-1 cell-cycle checkpoint response complex that plays a major role in DNA repair. The 9-1-1 complex is recruited to DNA lesion upon damage by the RAD17-replication factor C (RFC) clamp loader complex. Acts then as a sliding clamp platform on DNA for several proteins involved in long-patch base excision repair (LP-BER). The 9-1-1 complex stimulates DNA polymerase beta (POLB) activity by increasing its affinity for the 3'-OH end of the primer-template and stabilizes POLB to those sites where LP-BER proceeds; endonuclease FEN1 cleavage activity on substrates with double, nick, or gap flaps of distinct sequences and lengths; and DNA ligase I (LIG1) on long-patch base excision repair substrates. The 9-1-1 complex is necessary for the recruitment of RHNO1 to sites of double-stranded breaks (DSB) occurring during the S phase. RAD9A possesses 3'->5' double stranded DNA exonuclease activity. Its phosphorylation by PRKCD may be required for the formation of the 9-1-1 complex.
Replication factor C subunit 2 (RFC2, UniProt P35250). The elongation of primed DNA templates by DNA polymerase delta and epsilon requires the action of the accessory proteins proliferating cell nuclear antigen (PCNA) and activator 1. This subunit binds ATP (By similarity).
Replication factor C subunit 3 (RFC3, UniProt P40938). The elongation of primed DNA templates by DNA polymerase delta and epsilon requires the action of the accessory proteins proliferating cell nuclear antigen (PCNA) and activator 1.
Replication factor C subunit 4 (RFC4, UniProt P35249). The elongation of primed DNA templates by DNA polymerase delta and epsilon requires the action of the accessory proteins proliferating cell nuclear antigen (PCNA) and activator 1. This subunit may be involved in the elongation of the multiprimed DNA template.
Replication factor C subunit 5 (RFC5, UniProt P40937). The elongation of primed DNA templates by DNA polymerase delta and epsilon requires the action of the accessory proteins proliferating cell nuclear antigen (PCNA) and activator 1.